1 reaction in ModelSEED biochemistry, ordered through shared intermediates.

1. 3,4-dihydroxymandelonitrile glucosyltransferase (rxn46784): UDP-glucose + (R)-3,4-dihydroxymandelonitrile <=> UDP + H+ + 3,4-dihydroxymandelonitrile beta-D-glucoside. dG'0 -2.0 +/- 0.6 kcal/mol (eQuilibrator)

Name of this MetaCyc pathway: 3,4-dihydroxymandelonitrile β-D-glucose biosynthesis
Classes: Cyanogenic Glucoside Biosynthesis; Nitrogen-Containing Glucoside Biosynthesis; Nitrogen-Containing Secondary Compound Biosynthesis; Secondary Metabolite Biosynthesis